Reaction: NADH (MNXM10) + 5beta-dihydrotestosterone (MNXM162808) + H(+) (MNXM1) = 5beta-androstane-3beta,17beta-diol (MNXM1108161) + NAD(+) (MNXM8)
Mass and charge balanced.
Compounds:
- NADH (MNXM10; chebi:57945), C21H27N7O14P2, charge -2, SMILES NC(=O)C1=CN([C@@H]2O[C@H](COP(=O)([O-])OP(=O)([O-])OC[C@H]3O[C@@H](N4C=NC5=C4N=CN=C5N)[C@H](O)[C@@H]3O)[C@@H](O)[C@H]2O)C=CC1
- 5beta-dihydrotestosterone (MNXM162808; chebi:2150), C19H30O2, charge 0, SMILES C[C@]12CCC(=O)C[C@H]1CC[C@@H]1[C@@H]2CC[C@]2(C)[C@@H](O)CC[C@@H]12
- H(+) (MNXM1; mnx:PROTON), H, charge 1, SMILES [H+]
- 5beta-androstane-3beta,17beta-diol (MNXM1108161; chebi:36715), C19H32O2, charge 0, SMILES C[C@]12CC[C@H](O)C[C@H]1CC[C@@H]1[C@@H]2CC[C@]2(C)[C@@H](O)CC[C@@H]12
- NAD(+) (MNXM8; chebi:57540), C21H26N7O14P2, charge -1, SMILES NC(=O)C1=CC=C[N+]([C@@H]2O[C@H](COP(=O)([O-])OP(=O)([O-])OC[C@H]3O[C@@H](N4C=NC5=C4N=CN=C5N)[C@H](O)[C@@H]3O)[C@@H](O)[C@H]2O)=C1

The same reaction in each source database:
- SABIO-RK: NADH + H+ + 5beta-Androstane-17beta-ol-3-one = NAD+ + 5beta-Androstane-3beta,17beta-diol

Names: alcohol dehydrogenase
EC numbers: 1.1.1.1 (alcohol dehydrogenase)
Source identifiers: SABIO-RK 10090
MetaNetX MNXR129432
